Izhikevich2003_SpikingNeuron (BioModels BIOMD0000000127)

Organism: Mammalia
Publication: PMID 18244602
Annotated as: GO:0001508, GO:0042391, GO:0019228

The model is according to the paper Simple Model of Spiking Neurons In this paper, a simple spiking model is presented that is as biologically plausible as the Hodgkin-Huxley model, yet as computationally efficient as the integrate-and-fire model. Known types of neurons correspond to different values of the parameters a,b,c,d in the model. Figure2RS,IB,CH,FS,LTS have been simulated by MathSBML. RS: a=0.02, b=0.2, c=-65, d=8.
IB: a=0.02,b=0.2,c=-55,d=4
CH: a=0.02,b=0.2,c=-50,d=2
FS:a=0.1b=0.2c=-65,d=2
LTS:a=0.02,b=0.25,c=-65,d=2

Compartments: cell (size 1) GO:0005623

Rules and equations
- d(v)/dt = 0.04 * v^2 + 5 * v + 140 - U + i
- d(U)/dt = a * (b * v - U)

Parameters
a = 0.02; b = 0.2; c = -65; d = 8; Vthresh = 30; i = 0; v = -70; U = -14

Events
- event_0000001: when v > Vthresh, set v = c, U = U + d
- Stimulus: when time > 10, set i = 10